Plastocyanin-Reduced (cpd27884) in ModelSEED biochemistry

formula CuR8, charge 1; SMILES *[*][Cu+]([*]*)([*]*)[*]*

Synonyms: a reduced plastocyanin

MetaCyc Plastocyanin-Reduced

Formed in:
- Plastoquinol-9 + 2 Oxidized-Plastocyanins <=> 2 H+ + Plastoquinone A + 2 Plastocyanin-Reduced (rxn20595, EC 1.10.9.1, 1.10.99.1)
- e- + Oxidized-Plastocyanins <=> Plastocyanin-Reduced (rxn23077)
- 2 Oxidized-Plastocyanins + plastoquinol A <=> 4 H+ + Plastoquinone A + 2 Plastocyanin-Reduced (rxn37613, EC 1.10.9.1)
- Oxidized-Plastocyanins [inside] + Reduced-ferredoxins [outside] <=> hn [inside] + Oxidized-ferredoxins [outside] + Plastocyanin-Reduced [inside] (rxn42904, EC 1.97.1.12)
- 2 H+ [outside] + Plastoquinol-9 [inside] + 2 Oxidized-Plastocyanins [inside] <=> 4 H+ [inside] + Plastoquinone A [inside] + 2 Plastocyanin-Reduced [inside] (rxn47815, EC 7.1.1.f)
- e- [outside] + Oxidized-Plastocyanins [inside] <=> Plastocyanin-Reduced [inside] (rxn59226)
- 2 H+ [inside] + Oxidized-Plastocyanins [outside] + a semiplastoquinone [outside] <=> 2 H+ [outside] + Plastoquinone A [outside] + Plastocyanin-Reduced [outside] (rxn59361)
- Plastoquinol-9 [inside] + Oxidized-Plastocyanins [outside] <=> H+ [inside] + H+ [outside] + Plastocyanin-Reduced [outside] + a semiplastoquinone [inside] (rxn59371)
Consumed in:
- hn + Oxidized-ferredoxins + Plastocyanin-Reduced <=> Oxidized-Plastocyanins + Reduced-ferredoxins (rxn26754, EC 1.97.1.12)
- O2 [outside] + 8 H+ [outside] + 4 Plastocyanin-Reduced [inside] <=> 2 H2O [outside] + 4 H+ [inside] + 4 Oxidized-Plastocyanins [inside] (rxn57746)